Regulon: HexR regulon
Species: Shewanella baltica OS155
Database: RegPrecise 3
Biological process: Central carbohydrate metabolism
Effector: 2-keto-3-deoxy-6-phosphogluconate
Regulator family: RpiR
Regulator locus tag: Sbal_2242
Regulog: HexR - Shewanellaceae
Regulator type: Transcription factor
Regulation mode: repressor (activator)
Size: 32 genes in 18 operons
Method: comparative genomics reconstruction; positions are relative to the first gene's start codon

Regulated operons:
- SO1118. Sites: GTGTAATTTAATTACAT at -176 (score 5.3); AATTAAAAAAATTACAA at -148 (score 4.3); TTGTAATAAAACTACAA at -124 (score 5.5). Genes: SO1118 (Sbal_0942): hypothetical protein.
- gapB. Site: TTCTAATAAAATTACAG at -181 (score 5.2). Genes: gapB (Sbal_2216): NADPH-dependent glyceraldehyde-3-phosphate dehydrogenase (EC 1.2.1.13).
- mcp1. Site: TTGTTAATAAATTAGAC at -23 (score 4.4). Genes: mcp1 (Sbal_0193): methyl-accepting chemotaxis protein.
- aceB-aceA. Site: TGGTAATTTAATTACGT at -359 (score 4.7). Genes: aceB (Sbal_1316): Malate synthase (EC 2.3.3.9); aceA (Sbal_1317): Isocitrate lyase (EC 4.1.3.1).
- adhE. Site: GTGTAGTTTTATTACAT at -135 (score 5). Genes: adhE (Sbal_1922): Alcohol dehydrogenase (EC 1.1.1.1).
- nupC. Site: TTGAAATTAAACTCCAA at -125 (score 4.4). Genes: nupC (Sbal_3229): nucleoside transporter, NupC family.
- cdd. Site: TTGTAACAAAATTACTA at -57 (score 5.1). Genes: cdd (Sbal_1694): cytidine deaminase.
- deoA-deoB-deoD. Site: TTGTAATATTGCTACAG at -86 (score 4.9). Genes: deoA (Sbal_3226): Thymidine phosphorylase (EC 2.4.2.4); deoB (Sbal_3225): Phosphopentomutase (EC 5.4.2.7); deoD (Sbal_3224): Purine nucleoside phosphorylase (EC 2.4.2.1).
- gnd. Site: TGGTAATTAAGTTACAA at -82 (score 5). Genes: gnd (Sbal_2824): 6-phosphogluconate dehydrogenase, decarboxylating (EC 1.1.1.44).
- nqrA-nqrB-nqrC-nqrD-nqrE-nqrF. Site: TTGTTATAAAACTACAT at -182 (score 5). Genes: nqrA (Sbal_0754): NADH:ubiquinone oxidoreductase, Na translocating, alpha subunit; nqrB (Sbal_0755): NADH:ubiquinone oxidoreductase, Na translocating, hydrophobic membrane protein NqrB; nqrC (Sbal_0756): NADH:ubiquinone oxidoreductase, Na translocating, gamma subunit; nqrD (Sbal_0757): NADH:ubiquinone oxidoreductase, Na translocating, hydrophobic membrane protein NqrD; nqrE (Sbal_0758): NADH:ubiquinone oxidoreductase, Na translocating, hydrophobic membrane protein NqrE; nqrF (Sbal_0759): NADH:ubiquinone oxidoreductase, Na translocating, beta subunit.
- gcvT-gcvH-gcvP. Site: ATGTAAAAAAATTACAT at -372 (score 5.1). Genes: gcvT (Sbal_0617): Aminomethyltransferase (glycine cleavage system T protein) (EC 2.1.2.10); gcvH (Sbal_0618): Glycine cleavage system H protein; gcvP (Sbal_0619): Glycine dehydrogenase [decarboxylating] (glycine cleavage system P protein) (EC 1.4.4.2).
- tal-pgi. Site: TTGTAATTTTTTTACAT at -103 (score 5.3). Genes: tal (Sbal_1044): transaldolase; pgi (Sbal_1043): Glucose-6-phosphate isomerase (EC 5.3.1.9).
- zwf-pgl-edd-eda. Site: CTGTTGTTATATTACAA at -79 (score 5). Genes: zwf (Sbal_2241): Glucose-6-phosphate 1-dehydrogenase (EC 1.1.1.49); pgl (Sbal_2240): 6-phosphogluconolactonase (EC 3.1.1.31), eukaryotic type; edd (Sbal_2239): Phosphogluconate dehydratase (EC 4.2.1.12); eda (Sbal_2238): 2-dehydro-3-deoxyphosphogluconate aldolase (EC 4.1.2.14).
- pykA. Site: TTGTAACTTTACTACAT at -77 (score 5). Genes: pykA (Sbal_2243): Pyruvate kinase (EC 2.7.1.40).
- hexR. Site: TTGTAATATAACAACAG at -250 (score 5). Genes: hexR (Sbal_2242): Central carbohydrate metabolism transcription regulator HexR, RpiR family.
- gapA2. Site: TGGTAATTTTACTACCA at -49 (score 4.6). Genes: gapA2 (Sbal_2218): glyceraldehyde-3-phosphate dehydrogenase, type I.
- ppsA. Site: TAGTAATAAAATTACAA at -112 (score 5.5). Genes: ppsA (Sbal_2488): Phosphoenolpyruvate synthase (EC 2.7.9.2).
- phk. Site: TTGTAATAAAACTACAA at -74 (score 5.5). Genes: phk (Sbal_1046): Xylulose-5-phosphate phosphoketolase (EC 4.1.2.9).
